Organism: Homo sapiens
Source: Surfaceome, subclasses

Members (14):
- EPHA1, EPHA10, EPHA2, EPHA3, EPHA4, EPHA5, EPHA6, EPHA7, EPHA8, EPHB1, EPHB2, EPHB3, EPHB4, EPHB6

Category: Eph;Kinase